estradiol-3-glucuronide
Mus musculus, Comparative Toxicogenomics Database, MeSH C025482

Interactions in context:
- estradiol-3-glucuronide inhibits the reaction [KL protein results in increased hydrolysis of Glucuronides] (PMID 14701853)
- KL protein results in increased hydrolysis of estradiol-3-glucuronide (PMID 14701853)
